Organism: Homo sapiens
EC: 2.7.11.1
Location: Cytoplasm
General function: Involved in protein kinase activity
Specific function: Involved in the late stages of spermatogenesis, during the reconstruction of the cytoplasm
Domains: Pkinase (PF00069)

Associated metabolites:
Magnesium

Gene Ontology:
Function: protein kinase activity; protein serine/threonine kinase activity; magnesium ion binding; adenyl ribonucleotide binding; cation binding; metal ion binding; binding; catalytic activity; ion binding; transferase activity; transferase activity, transferring phosphorus-containing groups; kinase activity; nucleoside binding; purine nucleoside binding; adenyl nucleotide binding; atp binding
Process: cellular developmental process; cell differentiation; protein amino acid phosphorylation; phosphorylation; phosphate metabolic process; phosphorus metabolic process; cellular metabolic process; cellular process; metabolic process

References:
PMID 15489334, PMID 15461802, PMID 17344846, PMID 8776594

Protein: Testis-specific serine/threonine-protein kinase 2 (gene TSSK2, UniProt Q96PF2, HMDBP01297, locus 22q11.21); also called DiGeorge syndrome protein G, Serine/threonine-protein kinase 22B, TSK-2, TSSK-2, Testis-specific kinase 2